Candidate Homo sapiens genes, from OCR of the figure and alias matching: NLRP3, ALDH2, SIRT1, ATG7, NRF1, STAT3

Caption: Diagrammatic representation of impacts of calycosin on heart failure and myocardial infarction. Calycosin mainly activates the PI3K/Akt signaling pathway to attenuate inflammation and pyroptosis progression and prevent myofibrosis conversion in heart failure. Furthermore, in the context of myocardial infarction, it activates ALDH2 in mitochondria to inhibit ROS production and enhance the clearance of harmful aldehydes, and it activates ERα/β to suppress cell apoptosis. Calycosin also regulates VEGF/CD31 to facilitate angiogenesis and LTB4DH/LTB4 to reduce inflammation for treatment. 4-HNE—4-Hydroxynonenal; ALDH2—aldehyde dehydrogenase 2; CD31—cluster of differentiation 31; ERα/β—estrogen receptor α/β; IKK—IκB kinase; LTB4—Leukotriene B4; LTB4DH—Leukotriene B4 12-hydroxydehydrogenase; MDA—malondialdehyde; MMP-9—matrix metalloproteinase-9; NRF1—nuclear respiratory factor-1; PGC-1α—peroxisome proliferator-activated receptor gamma coactivator-1 alpha; PI3K/Akt—phosphatidylinositol three kinase serine/threonine kinase; ROS—reactive oxygen species; Sirt1—sirtuin 1; STAT3—signal transducer and activator of transcription 3; VEGF—vascular endothelial growth factor. The red upward arrows indicate increases, the green downward arrows indicate decreases, and cross marks represent inhibition
Paper: Emerging Role of Calycosin in Inflammatory Diseases: Molecular Mechanisms and Potential Therapeutic Applications. Tongzhan Liu, et al. Biomolecules. 2025 Dec;15(12). PMC12730483, F3
Pathway figure: Diagrammatic representation of impacts of calycosin on heart failure and myocardial infarction
